Organism: Epstein Barr virus
Source: miRTarBase
Content: experimentally tested microRNA to target interactions; genes are those of the organism named

Repressed targets with strong evidence (1):
- BALF5 (DNA polymerase catalytic subunit): Luciferase reporter assay, Western blot, Northern blot (site GCAAGGGCGAAUGCAGAAAAUA); Nortern blot, Luciferase reporter assay, Western blot, Northern blot (site GCAAGGGCGAATGCAGAAAATA); PMID 18073197, 15118162

microRNA: ebv-miR-BART2-5p
